Pathway: 7,8-dihydroneopterin triphosphate biosynthesis
Organism: Streptococcus pneumoniae serotype 4 (strain ATCC BAA-334 / TIGR4)

Class: Cofactor biosynthesis

Sub-pathway: 7,8-dihydroneopterin triphosphate from GTP
Step 1 of 1: GTP cyclohydrolase 1, gene folE (SP_0291), UniProt P51595, EC 3.5.4.16
  GTP + H2O = 7,8-dihydroneopterin 3'-triphosphate + formate + H(+) [RHEA:17473]
